Pik3r4: innate immunity interactions
Curated in InnateDB. Organism: Mus musculus.

Pik3r4 interacts with Becn1 (physical association). tandem affinity purification, liver, PMID 19270693